Sulcotrione: biotransformation pathway (enviPath, EAWAG-SOIL)

The degradation route of sulcotrione was investigated using a silt loam with application rates of 1 and 100 ppm, respectively, and at a temperature of 5°C (for 1 ppm only) and 25°C. Several substances assumed as potential metabolites were used as references, namely: ICIA0051-4-OH, ICIA0051-5-OH, ICIA0051-xanothene, ICIA0051-MBA and ICIA0051-CMBA. Apart from CMBA none of the other references was detected in the course of the study. However, two minor unknown metabolites occurred after 92 days at concentrations each below 1% of the applied radioactive material. The main metabolite CMBA showed its climax 30 days after incubation with a concentration of 28.7% (1 ppm, 25°C). At the subsequent sampling days at study end (day 60, 92 and 120) CMBA concentration finally decline to 11%. At the end of the study, the parent compound was present at a concentration of 5.5% TAR. Mineralisation of sulcotrione was found to be extensive with > 50% CO2 after 120 days. The formation of bound residues increased to a plateau around 25% TAR (day 60- end of the study). Obviously, the degradation of sulcotrione proceeds via one main route, i.e. through the cleavage of the cyclohexane moiety and the formation of 2-chloro-4-methylsulfonyl benzoic acid (CMBA) which is further mineralised. The conversion to CO2 presumably is by the classic ring cleavage mechanism mediated by hydroxylations followed by the formation of catechol. Suspected cleavage products of the dione are succinic acid and glutaric acid. When formed, these acids are expected to be rapidly incorporated into biomass through the tricarboxylic acid cycle.

Transformation steps:
1. CS(=O)(=O)C1=CC=C(C(=C1)Cl)C(=O)C2C(=O)CCCC2=O => [Pentanedioic acid] (C(CC(=O)O)CC(=O)O)
2. CS(=O)(=O)C1=CC=C(C(=C1)Cl)C(=O)C2C(=O)CCCC2=O => CS(=O)(=O)C1=CC=C(C(=C1)Cl)C(=O)O; rule bt0373-3577 SMIRKS [#6:6]-[#6:2](=[O:7])-[#6;X4:1]-[#6:5]([#6,#16;A:4])=[O:8]>>[#6:1]-[#6:5]([#6,#16;A:4])=[O:8].[#6:6]-[#6:2](-[#8-])=[O:7]
3. [Pentanedioic acid] (C(CC(=O)O)CC(=O)O) => [butanedioic acid] (C(CC(=O)O)C(=O)O)
4. CS(=O)(=O)C1=CC=C(C(=C1)Cl)C(=O)O => CO2 (C(=O)=O)
5. [butanedioic acid] (C(CC(=O)O)C(=O)O) => CO2 (C(=O)=O)